Reaction: water (CHEBI:15377) + dioxygen (CHEBI:15379) + 9H-xanthine (CHEBI:17712) => hydrogen peroxide (CHEBI:16240) + 7,9-dihydro-1H-purine-2,6,8(3H)-trione (CHEBI:17775)

Mechanism proposal 1 (rating 3 of 3): The mechanism begins with proton transfer from the molybdenum cofactor (Moco) to Glu1261 and the activated hydroxyl group makes a nucleophilic attack on the xanthine (XAN) substrate. Then a hydride is transferred from the tetrahedral intermediate to the sulfur atom of the Moco, reducing Mo(VI) to Mo(IV). Protonation by Arg880 forms uric acid (URC) which can then leave the active site. The Moco is oxidised using electron transfer to FAD, which is subsequently regenerated using O2. Coordination of a water molecule to the Moco completes the turnover. There are other mechanistic proposals available in the literature.
Step 1. Glu1261 abstracts a proton from the hydroxyl group that is coordinated to the Mo(VI) ion. This activates the oxygen for a nucleophilic attack on the carbon atom of the xanthine substrate. The negative charge is stabilised via resonance throughout the substrate.
Step 2. Hydride transfer from the carbon atom of the substrate to sulfur on the Moco. Mo(VI) is reduced to Mo(IV).
Step 3. Proton transfer from Arg880 to nitrogen of URT, mediated by a water molecule. At this point, the product can be released from the active site.
Step 4. The Mo ion is oxidised from Mo(IV) to Mo(V). A single electron is transferred to an FAD cofactor via two [2Fe-2S] clusters. The mechanism inferred by curator.
Step 5. The Mo ion is oxidised from Mo(V) to Mo(VI). A single electron is transferred to the FADH radical via two [2Fe-2S] clusters, forming reduced FAD. The mechanism is inferred by the curator.
Step 6. A water molecule coordinates to Mo.
Step 7. The coordinated water molecule is deprotonated, reforming the Moco.
Step 8. Regeneration of FAD begins with double bond rearrangement, causing a single electron to be transferred to a dioxygen molecule.
Step 9. The dioxygen molecule undergoes a homolytic reaction in which it colligates to FAD. Proton transfer from solvent.
Step 10. The peroxo group deprotonates FAD, which initiates the elimination of hydrogen peroxide.
Chemical components: radical termination, intermediate terminated, inferred reaction step, electron transfer, radical formation, cofactor used, intermediate formation, rate-determining step, proton transfer, bimolecular homolytic addition, bimolecular nucleophilic addition, native state of cofactor regenerated, overall product formed, hydride transfer, coordination to a metal ion, aromatic intramolecular elimination, electron relay, overall reactant used, native state of enzyme regenerated
References: doi:10.1039/d0qi01029d; (PMID:29323892)

Catalytic residues:
- Glu1261 (Glu1261 in PDB 3amz chain A, CATH 3.30.365.10): proton acceptor
- Glu802 (Glu802 in PDB 3amz chain A, CATH 3.30.365.10): electrostatic stabiliser
- Arg880 (Arg880 in PDB 3amz chain A, CATH 3.30.365.10): proton donor

The enzyme is xanthine oxidase (EC 1.17.3.2), M-CSA entry 987. Reference protein: XDH (P80457) of Bos taurus (Bovine).
Xanthine oxidase (XO) is a homodimer enzyme that gives its name to the xanthine oxidase structural family. XO catalyses the conversion of xanthine (XAN) to uric acid (URC) using a molybdenum cofactor (Moco). This is the last step of purine nucleotide catabolism in humans as well as primates, birds, reptiles and insects. Xanthine oxidase comes from the same gene product as xanthine dehydrogenase (XDH) (EC 1.17.1.4 - M-CSA ID:139). XO and XDH share the same basic mechanism but differ in regeneration of the cofactor. Unlike XDH, XO does not use NAD+ as an oxidising substrate and instead uses O2. The enzyme is of interest due to its relationship with certain diseases. For example, gout and uric acid stone formation are caused by intense activity of xanthine oxidase. Also, xanthinuria is a rare genetic disorder associated with low xanthine oxidase activity.
